Glycerophospholipid metabolism in Escherichia coli DH1 (part 1 of 2)
Subsystem of iECDH1ME8569_1439, a genome-scale metabolic model of Escherichia coli DH1. It holds 248 reactions and 26 genes.
The model file names no subsystems; reactions are grouped by the subsystem or pathway that their identifiers have in BiGG, VMH, KEGG or MetaCyc, so a group may be only a fragment of its pathway.

- Dodecanoyl-ACP (n-C12:0ACP) + H+ + Phosphate → Acyl carrier protein + Dodecanoly-phosphate (n-C12:0) in the cytosol. Acyl-(acyl carrier protein):phosphate acyltransferase (C12:0), encoded by acpP [ECDH1ME8569_1029] and plsX [ECDH1ME8569_1025].
- Dodecanoly-phosphate (n-C12:0) + Glycerol 3-phosphate → 1-dodecanoyl-sn-glycerol 3-phosphate + H+ + Phosphate in the cytosol. Acyl-phosphate:glycerol-3-phosphate acyltransferase (C12:0), encoded by ygiH [ECDH1ME8569_2956].
- 1-dodecanoyl-sn-glycerol 3-phosphate + Dodecanoyl-ACP (n-C12:0ACP) → Acyl carrier protein + 1,2-didodecanoyl-sn-glycerol 3-phosphate in the cytosol. 1-tetradecanoyl-sn-glycerol 3-phosphate O-acyltransferase (n-C12:0) (EC 2.3.1.51), encoded by plsC [ECDH1ME8569_2914].
- CTP + H+ + 1,2-didodecanoyl-sn-glycerol 3-phosphate → CDP-1,2-didodecanoylglycerol + Diphosphate in the cytosol. CDP-diacylglycerol synthetase (n-C12:0) (EC 2.7.7.41), encoded by cdsA [ECDH1ME8569_0168].
- CDP-1,2-didodecanoylglycerol + H2O → CMP + 2 H+ + 1,2-didodecanoyl-sn-glycerol 3-phosphate in the cytosol. CDP-Diacylglycerol pyrophostatase (n-C12:0) (EC 3.6.1.26), encoded by cdh [ECDH1ME8569_3787].
- H2O + 1,2-didodecanoyl-sn-glycerol 3-phosphate → 1,2-Diacyl-sn-glycerol (didodecanoyl, n-C12:0) + Phosphate in the cytosol. Phosphatidate phosphatase (n-C12:0), encoded by pgpB [ECDH1ME8569_1219].
- 1,2-Diacyl-sn-glycerol (didodecanoyl, n-C12:0) + ATP → ADP + H+ + 1,2-didodecanoyl-sn-glycerol 3-phosphate in the cytosol. Diacylglycerol kinase (n-C12:0), encoded by dgkA [ECDH1ME8569_3899].
- CDP-1,2-didodecanoylglycerol + Glycerol 3-phosphate → CMP + H+ + Phosphatidylglycerophosphate (didodecanoyl, n-C12:0) in the cytosol. Phosphatidylglycerol synthase (n-C12:0) (EC 2.7.8.5), encoded by pgsA [ECDH1ME8569_1852].
- H2O + Phosphatidylglycerophosphate (didodecanoyl, n-C12:0) → Phosphatidylglycerol (didodecanoyl, n-C12:0) + Phosphate in the cytosol. Phosphatidylglycerol phosphate phosphatase (n-C14:0) (EC 3.1.3.27), encoded by pgpB [ECDH1ME8569_1219] or pgpA [ECDH1ME8569_0403].
- 2-Acyl-sn-glycero-3-phosphoethanolamine (n-C12:0) + Phosphatidylglycerol (didodecanoyl, n-C12:0) → Acyl phosphatidylglycerol (n-C12:0) + Sn-Glycero-3-phosphoethanolamine in the cytosol. Lysophospholipase L2 (acyltransferase, 2-acyl-glycerophosphoethanolamine, n-C12:0), encoded by pldB [ECDH1ME8569_3704].
- Sn-Glycero-3-phosphoethanolamine + H2O → Ethanolamine + Glycerol 3-phosphate + H+ in the cytosol. Glycerophosphodiester phosphodiesterase (Glycerophosphoethanolamine) (EC 3.1.4.46, 3.1.4.2), encoded by ugpQ [ECDH1ME8569_3326].
- Glycerol 3-phosphate + Tetradecanoyl-phosphate (n-C14:0) → 1-tetradecanoyl-sn-glycerol 3-phosphate + H+ + Phosphate in the cytosol. Acyl-phosphate:glycerol-3-phosphate acyltransferase (C14:0), encoded by ygiH [ECDH1ME8569_2956].
- 1-tetradecanoyl-sn-glycerol 3-phosphate + Myristoyl-ACP (n-C14:0ACP) → Acyl carrier protein + 1,2-ditetradecanoyl-sn-glycerol 3-phosphate in the cytosol. 1-tetradecanoyl-sn-glycerol 3-phosphate O-acyltransferase (n-C14:0) (EC 2.3.1.51), encoded by plsC [ECDH1ME8569_2914].
- CTP + H+ + 1,2-ditetradecanoyl-sn-glycerol 3-phosphate → CDP-1,2-ditetradecanoylglycerol + Diphosphate in the cytosol. CDP-diacylglycerol synthetase (n-C14:0) (EC 2.7.7.41), encoded by cdsA [ECDH1ME8569_0168].
- CDP-1,2-ditetradecanoylglycerol + H2O → CMP + 2 H+ + 1,2-ditetradecanoyl-sn-glycerol 3-phosphate in the cytosol. CDP-Diacylglycerol pyrophostatase (n-C14:0) (EC 3.6.1.26), encoded by cdh [ECDH1ME8569_3787].
- H2O + 1,2-ditetradecanoyl-sn-glycerol 3-phosphate → 1,2-Diacyl-sn-glycerol (ditetradecanoyl, n-C14:0) + Phosphate in the cytosol. Phosphatidate phosphatase (n-C14:0), encoded by pgpB [ECDH1ME8569_1219].
- 1,2-Diacyl-sn-glycerol (ditetradecanoyl, n-C14:0) + ATP → ADP + H+ + 1,2-ditetradecanoyl-sn-glycerol 3-phosphate in the cytosol. Diacylglycerol kinase (n-C14:0), encoded by dgkA [ECDH1ME8569_3899].
- CDP-1,2-ditetradecanoylglycerol + Glycerol 3-phosphate → CMP + H+ + Phosphatidylglycerophosphate (ditetradecanoyl, n-C14:0) in the cytosol. Phosphatidylglycerol synthase (n-C14:0), encoded by pgsA [ECDH1ME8569_1852].
- H2O + Phosphatidylglycerophosphate (ditetradecanoyl, n-C14:0) → Phosphatidylglycerol (ditetradecanoyl, n-C14:0) + Phosphate in the cytosol. Phosphatidylglycerol phosphate phosphatase (n-C14:0), encoded by pgpB [ECDH1ME8569_1219] or pgpA [ECDH1ME8569_0403].
- 2-Acyl-sn-glycero-3-phosphoethanolamine (n-C14:0) + Phosphatidylglycerol (ditetradecanoyl, n-C14:0) → Acyl phosphatidylglycerol (n-C14:0) + Sn-Glycero-3-phosphoethanolamine in the cytosol. Lysophospholipase L2 (acyltransferase, 2-acyl-glycerophosphoethanolamine, n-C14:0), encoded by pldB [ECDH1ME8569_3704].
- 2-Acyl-sn-glycero-3-phosphoglycerol (n-C14:0) + Phosphatidylglycerol (ditetradecanoyl, n-C14:0) → Acyl phosphatidylglycerol (n-C14:0) + Glycerophosphoglycerol in the cytosol. Lysophospholipase L2 (acyltransferase, 2-acyl-glycerophosphoglycerol, n-C14:0), encoded by pldB [ECDH1ME8569_3704].
- Glycerophosphoglycerol + H2O → Glycerol 3-phosphate + Glycerol + H+ in the cytosol. Glycerophosphodiester phosphodiesterase (Glycerophosphoglycerol) (EC 3.1.4.46), encoded by ugpQ [ECDH1ME8569_3326].
- Glycerol 3-phosphate + Tetradecanoyl-phosphate (n-C14:1) → 1-tetradec-7-enoyl-sn-glycerol 3-phosphate + H+ + Phosphate in the cytosol. Acyl-phosphate:glycerol-3-phosphate acyltransferase (C14:1), encoded by ygiH [ECDH1ME8569_2956].
- 1-tetradec-7-enoyl-sn-glycerol 3-phosphate + Cis-tetradec-7-enoyl-[acyl-carrier protein] (n-C14:1) → Acyl carrier protein + 1,2-ditetradec-7-enoyl-sn-glycerol 3-phosphate in the cytosol. 1-tetradec-7-enoyl-sn-glycerol 3-phosphate O-acyltransferase (n-C14:1) (EC 2.3.1.51), encoded by plsC [ECDH1ME8569_2914].
- CTP + H+ + 1,2-ditetradec-7-enoyl-sn-glycerol 3-phosphate → CDP-1,2-ditetradec-7-enoylglycerol + Diphosphate in the cytosol. CDP-diacylglycerol synthetase (n-C14:1) (EC 2.7.7.41), encoded by cdsA [ECDH1ME8569_0168].
- CDP-1,2-ditetradec-7-enoylglycerol + H2O → CMP + 2 H+ + 1,2-ditetradec-7-enoyl-sn-glycerol 3-phosphate in the cytosol. CDP-Diacylglycerol pyrophostatase (n-C14:1) (EC 3.6.1.26), encoded by cdh [ECDH1ME8569_3787].
- H2O + 1,2-ditetradec-7-enoyl-sn-glycerol 3-phosphate → 1,2-Diacyl-sn-glycerol (ditetradec-7-enoyl, n-C14:1) + Phosphate in the cytosol. Phosphatidate phosphatase (n-C14:1), encoded by pgpB [ECDH1ME8569_1219].
- 1,2-Diacyl-sn-glycerol (ditetradec-7-enoyl, n-C14:1) + ATP → ADP + H+ + 1,2-ditetradec-7-enoyl-sn-glycerol 3-phosphate in the cytosol. Diacylglycerol kinase (n-C14:1), encoded by dgkA [ECDH1ME8569_3899].
- CDP-1,2-ditetradec-7-enoylglycerol + Glycerol 3-phosphate → CMP + H+ + Phosphatidylglycerophosphate (ditetradec-7-enoyl, n-C14:1) in the cytosol. Phosphatidylglycerol synthase (n-C14:1), encoded by pgsA [ECDH1ME8569_1852].
- H2O + Phosphatidylglycerophosphate (ditetradec-7-enoyl, n-C14:1) → Phosphatidylglycerol (ditetradec-7-enoyl, n-C14:1) + Phosphate in the cytosol. Phosphatidylglycerol phosphate phosphatase (n-C14:1), encoded by pgpB [ECDH1ME8569_1219] or pgpA [ECDH1ME8569_0403].
- 2-Acyl-sn-glycero-3-phosphoethanolamine (n-C14:1) + Phosphatidylglycerol (ditetradec-7-enoyl, n-C14:1) → Acyl phosphatidylglycerol (n-C14:1) + Sn-Glycero-3-phosphoethanolamine in the cytosol. Lysophospholipase L2 (acyltransferase, 2-acyl-glycerophosphoethanolamine, n-C14:1), encoded by pldB [ECDH1ME8569_3704].
- 2-Acyl-sn-glycero-3-phosphoglycerol (n-C14:1) + Phosphatidylglycerol (ditetradec-7-enoyl, n-C14:1) → Acyl phosphatidylglycerol (n-C14:1) + Glycerophosphoglycerol in the cytosol. Lysophospholipase L2 (acyltransferase, 2-acyl-glycerophosphoglycerol, n-C14:1), encoded by pldB [ECDH1ME8569_3704].
- CDP-1,2-ditetradec-7-enoylglycerol + L-Serine → CMP + H+ + Phosphatidylserine (ditetradec-7-enoyl, n-C14:1) in the cytosol. Phosphatidylserine syntase (n-C14:1), encoded by pssA [ECDH1ME8569_2512].
- H+ + Phosphatidylserine (ditetradec-7-enoyl, n-C14:1) → CO2 + Phosphatidylethanolamine (ditetradec-7-enoyl, n-C14:1) in the cytosol. Phosphatidylserine decarboxylase (n-C14:1), encoded by psd [ECDH1ME8569_4020].
- Glycerol 3-phosphate + Hexadecanoyl-phosphate (n-C16:0) → 1-hexadecanoyl-sn-glycerol 3-phosphate + H+ + Phosphate in the cytosol. Acyl-phosphate:glycerol-3-phosphate acyltransferase (C16:0), encoded by ygiH [ECDH1ME8569_2956].
- 1-hexadecanoyl-sn-glycerol 3-phosphate + Palmitoyl-ACP (n-C16:0ACP) → Acyl carrier protein + 1,2-dihexadecanoyl-sn-glycerol 3-phosphate in the cytosol. 1-hexadecanoyl-sn-glycerol 3-phosphate O-acyltransferase (n-C16:0) (EC 2.3.1.51), encoded by plsC [ECDH1ME8569_2914].
- CTP + H+ + 1,2-dihexadecanoyl-sn-glycerol 3-phosphate → CDP-1,2-dihexadecanoylglycerol + Diphosphate in the cytosol. CDP-diacylglycerol synthetase (n-C16:0) (EC 2.7.7.41), encoded by cdsA [ECDH1ME8569_0168].
- CDP-1,2-dihexadecanoylglycerol + H2O → CMP + 2 H+ + 1,2-dihexadecanoyl-sn-glycerol 3-phosphate in the cytosol. CDP-Diacylglycerol pyrophostatase (n-C16:0) (EC 3.6.1.26), encoded by cdh [ECDH1ME8569_3787].
- H2O + 1,2-dihexadecanoyl-sn-glycerol 3-phosphate → 1,2-Diacyl-sn-glycerol (dihexadecanoyl, n-C16:0) + Phosphate in the cytosol. Phosphatidate phosphatase (n-C16:0) (EC 3.1.3.4), encoded by pgpB [ECDH1ME8569_1219].
- 1,2-Diacyl-sn-glycerol (dihexadecanoyl, n-C16:0) + ATP → ADP + H+ + 1,2-dihexadecanoyl-sn-glycerol 3-phosphate in the cytosol. Diacylglycerol kinase (n-C16:0) (EC 2.7.1.107), encoded by dgkA [ECDH1ME8569_3899].
- CDP-1,2-dihexadecanoylglycerol + Glycerol 3-phosphate → CMP + H+ + Phosphatidylglycerophosphate (dihexadecanoyl, n-C16:0) in the cytosol. Phosphatidylglycerol synthase (n-C16:0) (EC 2.7.8.5), encoded by pgsA [ECDH1ME8569_1852].
- H2O + Phosphatidylglycerophosphate (dihexadecanoyl, n-C16:0) → Phosphatidylglycerol (dihexadecanoyl, n-C16:0) + Phosphate in the cytosol. Phosphatidylglycerol phosphate phosphatase (n-C16:0) (EC 3.1.3.27), encoded by pgpA [ECDH1ME8569_0403] or pgpB [ECDH1ME8569_1219].
- 2-Acyl-sn-glycero-3-phosphoethanolamine (n-C16:0) + Phosphatidylglycerol (dihexadecanoyl, n-C16:0) → Acyl phosphatidylglycerol (n-C16:0) + Sn-Glycero-3-phosphoethanolamine in the cytosol. Lysophospholipase L2 (acyltransferase, 2-acyl-glycerophosphoethanolamine, n-C16:0), encoded by pldB [ECDH1ME8569_3704].
- 2-Acyl-sn-glycero-3-phosphoglycerol (n-C16:0) + Phosphatidylglycerol (dihexadecanoyl, n-C16:0) → Acyl phosphatidylglycerol (n-C16:0) + Glycerophosphoglycerol in the cytosol. Lysophospholipase L2 (acyltransferase, 2-acyl-glycerophosphoglycerol, n-C16:0), encoded by pldB [ECDH1ME8569_3704].
- CDP-1,2-dihexadecanoylglycerol + L-Serine → CMP + H+ + Phosphatidylserine (dihexadecanoyl, n-C16:0) in the cytosol. Phosphatidylserine syntase (n-C16:0) (EC 2.7.8.8), encoded by pssA [ECDH1ME8569_2512].
- H+ + Phosphatidylserine (dihexadecanoyl, n-C16:0) → CO2 + Phosphatidylethanolamine (dihexadecanoyl, n-C16:0) in the cytosol. Phosphatidylserine decarboxylase (n-C16:0) (EC 4.1.1.65), encoded by psd [ECDH1ME8569_4020].
- Glycerol 3-phosphate + Hexadecanoyl-phosphate (n-C16:1) → 1-hexadec-9-enoyl-sn-glycerol 3-phosphate + H+ + Phosphate in the cytosol. Acyl-phosphate:glycerol-3-phosphate acyltransferase (C16:1), encoded by ygiH [ECDH1ME8569_2956].
- 1-hexadec-9-enoyl-sn-glycerol 3-phosphate + Cis-hexadec-9-enoyl-[acyl-carrier protein] (n-C16:1) → Acyl carrier protein + 1,2-dihexadec-9-enoyl-sn-glycerol 3-phosphate in the cytosol. 1-hexadec-7-enoyl-sn-glycerol 3-phosphate O-acyltransferase (n-C16:1) (EC 2.3.1.51), encoded by plsC [ECDH1ME8569_2914].
- CTP + H+ + 1,2-dihexadec-9-enoyl-sn-glycerol 3-phosphate → CDP-1,2-dihexadec-9-enoylglycerol + Diphosphate in the cytosol. CDP-diacylglycerol synthetase (n-C16:1) (EC 2.7.7.41), encoded by cdsA [ECDH1ME8569_0168].
- CDP-1,2-dihexadec-9-enoylglycerol + H2O → CMP + 2 H+ + 1,2-dihexadec-9-enoyl-sn-glycerol 3-phosphate in the cytosol. CDP-Diacylglycerol pyrophostatase (n-C16:1) (EC 3.6.1.26), encoded by cdh [ECDH1ME8569_3787].
- H2O + 1,2-dihexadec-9-enoyl-sn-glycerol 3-phosphate → 1,2-Diacyl-sn-glycerol (dihexadec-9-enoyl, n-C16:1) + Phosphate in the cytosol. Phosphatidate phosphatase (n-C16:1), encoded by pgpB [ECDH1ME8569_1219].
- 1,2-Diacyl-sn-glycerol (dihexadec-9-enoyl, n-C16:1) + ATP → ADP + H+ + 1,2-dihexadec-9-enoyl-sn-glycerol 3-phosphate in the cytosol. Diacylglycerol kinase (n-C16:1), encoded by dgkA [ECDH1ME8569_3899].
- CDP-1,2-dihexadec-9-enoylglycerol + Glycerol 3-phosphate → CMP + H+ + Phosphatidylglycerophosphate (dihexadec-9-enoyl, n-C16:1) in the cytosol. Phosphatidylglycerol synthase (n-C16:1) (EC 2.7.8.5), encoded by pgsA [ECDH1ME8569_1852].
- H2O + Phosphatidylglycerophosphate (dihexadec-9-enoyl, n-C16:1) → Phosphatidylglycerol (dihexadec-9-enoyl, n-C16:1) + Phosphate in the cytosol. Phosphatidylglycerol phosphate phosphatase (n-C16:1) (EC 3.1.3.27), encoded by pgpB [ECDH1ME8569_1219] or pgpA [ECDH1ME8569_0403].
- 2 S-Adenosyl-L-methionine + Phosphatidylglycerol (dihexadec-9-enoyl, n-C16:1) → 2 S-Adenosyl-L-homocysteine + Cyclopropane phosphatidylglycerol (dihexadec-9,10-cyclo-anoyl, n-C16:0 cyclo) + 2 H+ in the cytosol. Cyclopropane fatty acid synthase (Phosphatidylglycerol, n-C16:0) (EC 2.1.1.79), encoded by cfa [ECDH1ME8569_1606].
- 2-Acyl-sn-glycero-3-phosphoethanolamine (n-C16:1) + Phosphatidylglycerol (dihexadec-9-enoyl, n-C16:1) → Acyl phosphatidylglycerol (n-C16:1) + Sn-Glycero-3-phosphoethanolamine in the cytosol. Lysophospholipase L2 (acyltransferase, 2-acyl-glycerophosphoethanolamine, n-C16:1), encoded by pldB [ECDH1ME8569_3704].
- 2-Acyl-sn-glycero-3-phosphoglycerol (n-C16:1) + Phosphatidylglycerol (dihexadec-9-enoyl, n-C16:1) → Acyl phosphatidylglycerol (n-C16:1) + Glycerophosphoglycerol in the cytosol. Lysophospholipase L2 (acyltransferase, 2-acyl-glycerophosphoglycerol, n-C16:1), encoded by pldB [ECDH1ME8569_3704].
- CDP-1,2-dihexadec-9-enoylglycerol + L-Serine → CMP + H+ + Phosphatidylserine (dihexadec-9-enoyl, n-C16:1) in the cytosol. Phosphatidylserine syntase (n-C16:1) (EC 2.7.8.8), encoded by pssA [ECDH1ME8569_2512].
- H+ + Phosphatidylserine (dihexadec-9-enoyl, n-C16:1) → CO2 + Phosphatidylethanolamine (dihexadec-9enoyl, n-C16:1) in the cytosol. Phosphatidylserine decarboxylase (n-C16:1) (EC 4.1.1.65), encoded by psd [ECDH1ME8569_4020].
- 2 S-Adenosyl-L-methionine + Phosphatidylethanolamine (dihexadec-9enoyl, n-C16:1) → 2 S-Adenosyl-L-homocysteine + Cyclopropane phosphatidylethanolamine (dihexadec-9,10-cyclo-anoyl, n-C16:0 cyclo) + 2 H+ in the cytosol. Cyclopropane fatty acid synthase (Phosphatidylethanolamine, n-C16:0) (EC 2.1.1.79), encoded by cfa [ECDH1ME8569_1606].
- Glycerol 3-phosphate + Octadecanoyl-phosphate (n-C18:0) → 1-octadecanoyl-sn-glycerol 3-phosphate + H+ + Phosphate in the cytosol. Acyl-phosphate:glycerol-3-phosphate acyltransferase (C18:0), encoded by ygiH [ECDH1ME8569_2956].
- 1-octadecanoyl-sn-glycerol 3-phosphate + Octadecanoyl-ACP (n-C18:0ACP) → Acyl carrier protein + 1,2-dioctadecanoyl-sn-glycerol 3-phosphate in the cytosol. 1-octadecanoyl-sn-glycerol 3-phosphate O-acyltransferase (n-C18:0) (EC 2.3.1.51), encoded by plsC [ECDH1ME8569_2914].
- CTP + H+ + 1,2-dioctadecanoyl-sn-glycerol 3-phosphate → CDP-1,2-dioctadecanoylglycerol + Diphosphate in the cytosol. CDP-diacylglycerol synthetase (n-C18:0) (EC 2.7.7.41), encoded by cdsA [ECDH1ME8569_0168].
- CDP-1,2-dioctadecanoylglycerol + H2O → CMP + 2 H+ + 1,2-dioctadecanoyl-sn-glycerol 3-phosphate in the cytosol. CDP-Diacylglycerol pyrophostatase (n-C18:0) (EC 3.6.1.26), encoded by cdh [ECDH1ME8569_3787].
- H2O + 1,2-dioctadecanoyl-sn-glycerol 3-phosphate → 1,2-Diacyl-sn-glycerol (dioctadecanoyl, n-C18:0) + Phosphate in the cytosol. Phosphatidate phosphatase (n-C18:0), encoded by pgpB [ECDH1ME8569_1219].
- 1,2-Diacyl-sn-glycerol (dioctadecanoyl, n-C18:0) + ATP → ADP + H+ + 1,2-dioctadecanoyl-sn-glycerol 3-phosphate in the cytosol. Diacylglycerol kinase (n-C18:0), encoded by dgkA [ECDH1ME8569_3899].
- CDP-1,2-dioctadecanoylglycerol + Glycerol 3-phosphate → CMP + H+ + Phosphatidylglycerophosphate (dioctadecanoyl, n-C18:0) in the cytosol. Phosphatidylglycerol synthase (n-C18:0) (EC 2.7.8.5), encoded by pgsA [ECDH1ME8569_1852].
- H2O + Phosphatidylglycerophosphate (dioctadecanoyl, n-C18:0) → Phosphatidylglycerol (dioctadecanoyl, n-C18:0) + Phosphate in the cytosol. Phosphatidylglycerol phosphate phosphatase (n-C18:0) (EC 3.1.3.27), encoded by pgpA [ECDH1ME8569_0403] or pgpB [ECDH1ME8569_1219].
- 2-Acyl-sn-glycero-3-phosphoethanolamine (n-C18:0) + Phosphatidylglycerol (dioctadecanoyl, n-C18:0) → Acyl phosphatidylglycerol (n-C18:0) + Sn-Glycero-3-phosphoethanolamine in the cytosol. Lysophospholipase L2 (acyltransferase, 2-acyl-glycerophosphoethanolamine, n-C18:0), encoded by pldB [ECDH1ME8569_3704].
- 2-Acyl-sn-glycero-3-phosphoglycerol (n-C18:0) + Phosphatidylglycerol (dioctadecanoyl, n-C18:0) → Acyl phosphatidylglycerol (n-C18:0) + Glycerophosphoglycerol in the cytosol. Lysophospholipase L2 (acyltransferase, 2-acyl-glycerophosphoglycerol, n-C18:0), encoded by pldB [ECDH1ME8569_3704].
- CDP-1,2-dioctadecanoylglycerol + L-Serine → CMP + H+ + Phosphatidylserine (dioctadecanoyl, n-C18:0) in the cytosol. Phosphatidylserine syntase (n-C18:0) (EC 2.7.8.8), encoded by pssA [ECDH1ME8569_2512].
- H+ + Phosphatidylserine (dioctadecanoyl, n-C18:0) → CO2 + Phosphatidylethanolamine (dioctadecanoyl, n-C18:0) in the cytosol. Phosphatidylserine decarboxylase (n-C18:0) (EC 4.1.1.65), encoded by psd [ECDH1ME8569_4020].
- Glycerol 3-phosphate + Octadecanoyl-phosphate (n-C18:1) → 1-octadec-11-enoyl-sn-glycerol 3-phosphate + H+ + Phosphate in the cytosol. Acyl-phosphate:glycerol-3-phosphate acyltransferase (C18:1), encoded by ygiH [ECDH1ME8569_2956].
- 1-octadec-11-enoyl-sn-glycerol 3-phosphate + Cis-octadec-11-enoyl-[acyl-carrier protein] (n-C18:1) → Acyl carrier protein + 1,2-dioctadec-11-enoyl-sn-glycerol 3-phosphate in the cytosol. 1-octadec-7-enoyl-sn-glycerol 3-phosphate O-acyltransferase (n-C18:1) (EC 2.3.1.51), encoded by plsC [ECDH1ME8569_2914].
- CTP + H+ + 1,2-dioctadec-11-enoyl-sn-glycerol 3-phosphate → CDP-1,2-dioctadec-11-enoylglycerol + Diphosphate in the cytosol. CDP-diacylglycerol synthetase (n-C18:1) (EC 2.7.7.41), encoded by cdsA [ECDH1ME8569_0168].
- CDP-1,2-dioctadec-11-enoylglycerol + H2O → CMP + 2 H+ + 1,2-dioctadec-11-enoyl-sn-glycerol 3-phosphate in the cytosol. CDP-Diacylglycerol pyrophostatase (n-C18:1) (EC 3.6.1.26), encoded by cdh [ECDH1ME8569_3787].
- H2O + 1,2-dioctadec-11-enoyl-sn-glycerol 3-phosphate → 1,2-Diacyl-sn-glycerol (dioctadec-11-enoyl, n-C18:1) + Phosphate in the cytosol. Phosphatidate phosphatase (n-C18:1), encoded by pgpB [ECDH1ME8569_1219].
- 1,2-Diacyl-sn-glycerol (dioctadec-11-enoyl, n-C18:1) + ATP → ADP + H+ + 1,2-dioctadec-11-enoyl-sn-glycerol 3-phosphate in the cytosol. Diacylglycerol kinase (n-C18:1), encoded by dgkA [ECDH1ME8569_3899].
- CDP-1,2-dioctadec-11-enoylglycerol + Glycerol 3-phosphate → CMP + H+ + Phosphatidylglycerophosphate (dioctadec-11-enoyl, n-C18:1) in the cytosol. Phosphatidylglycerol synthase (n-C18:1) (EC 2.7.8.5), encoded by pgsA [ECDH1ME8569_1852].
- H2O + Phosphatidylglycerophosphate (dioctadec-11-enoyl, n-C18:1) → Phosphatidylglycerol (dioctadec-11-enoyl, n-C18:1) + Phosphate in the cytosol. Phosphatidylglycerol phosphate phosphatase (n-C18:1) (EC 3.1.3.27), encoded by pgpB [ECDH1ME8569_1219] or pgpA [ECDH1ME8569_0403].
- 2 S-Adenosyl-L-methionine + Phosphatidylglycerol (dioctadec-11-enoyl, n-C18:1) → 2 S-Adenosyl-L-homocysteine + Cyclopropane phosphatidylglycerol (dioctadec-11,12-cyclo-anoyl, n-C18:0 cyclo) + 2 H+ in the cytosol. Cyclopropane fatty acid synthase (Phosphatidylglycerol, n-C18:0) (EC 2.1.1.79), encoded by cfa [ECDH1ME8569_1606].
- 2-Acyl-sn-glycero-3-phosphoethanolamine (n-C18:1) + Phosphatidylglycerol (dioctadec-11-enoyl, n-C18:1) → Acyl phosphatidylglycerol (n-C18:1) + Sn-Glycero-3-phosphoethanolamine in the cytosol. Lysophospholipase L2 (acyltransferase, 2-acyl-glycerophosphoethanolamine, n-C18:1), encoded by pldB [ECDH1ME8569_3704].
- 2-Acyl-sn-glycero-3-phosphoglycerol (n-C18:1) + Phosphatidylglycerol (dioctadec-11-enoyl, n-C18:1) → Acyl phosphatidylglycerol (n-C18:1) + Glycerophosphoglycerol in the cytosol. Lysophospholipase L2 (acyltransferase, 2-acyl-glycerophosphoglycerol, n-C18:1), encoded by pldB [ECDH1ME8569_3704].
- CDP-1,2-dioctadec-11-enoylglycerol + L-Serine → CMP + H+ + Phosphatidylserine (dioctadec-11-enoyl, n-C18:1) in the cytosol. Phosphatidylserine syntase (n-C18:1) (EC 2.7.8.8), encoded by pssA [ECDH1ME8569_2512].
- H+ + Phosphatidylserine (dioctadec-11-enoyl, n-C18:1) → CO2 + Phosphatidylethanolamine (dioctadec-11-enoyl, n-C18:1) in the cytosol. Phosphatidylserine decarboxylase (n-C18:1) (EC 4.1.1.65), encoded by psd [ECDH1ME8569_4020].
- 2 S-Adenosyl-L-methionine + Phosphatidylethanolamine (dioctadec-11-enoyl, n-C18:1) → 2 S-Adenosyl-L-homocysteine + Cyclopropane phosphatidylethanolamine (dioctadec-11,12-cyclo-anoyl, n-C18:0 cyclo) + 2 H+ in the cytosol. Cyclopropane fatty acid synthase (Phosphatidylethanolamine, n-C18:0) (EC 2.1.1.79), encoded by cfa [ECDH1ME8569_1606].
- Dodecanoyl-ACP (n-C12:0ACP) + Glycerol 3-phosphate → 1-dodecanoyl-sn-glycerol 3-phosphate + Acyl carrier protein in the cytosol. Glycerol-3-phosphate acyltransferase (C12:0) (EC 2.3.1.15), encoded by acpP [ECDH1ME8569_1029] and plsB [ECDH1ME8569_3898].
- Glycerol 3-phosphate + Myristoyl-ACP (n-C14:0ACP) → 1-tetradecanoyl-sn-glycerol 3-phosphate + Acyl carrier protein in the cytosol. Glycerol-3-phosphate acyltransferase (C14:0) (EC 2.3.1.15), encoded by acpP [ECDH1ME8569_1029] and plsB [ECDH1ME8569_3898].
- Glycerol 3-phosphate + Cis-tetradec-7-enoyl-[acyl-carrier protein] (n-C14:1) → 1-tetradec-7-enoyl-sn-glycerol 3-phosphate + Acyl carrier protein in the cytosol. Glycerol-3-phosphate acyltransferase (C14:1) (EC 2.3.1.15), encoded by acpP [ECDH1ME8569_1029] and plsB [ECDH1ME8569_3898].
- Glycerol 3-phosphate + Palmitoyl-ACP (n-C16:0ACP) → 1-hexadecanoyl-sn-glycerol 3-phosphate + Acyl carrier protein in the cytosol. Glycerol-3-phosphate acyltransferase (C16:0) (EC 2.3.1.15), encoded by acpP [ECDH1ME8569_1029] and plsB [ECDH1ME8569_3898].
- Glycerol 3-phosphate + Cis-hexadec-9-enoyl-[acyl-carrier protein] (n-C16:1) → 1-hexadec-9-enoyl-sn-glycerol 3-phosphate + Acyl carrier protein in the cytosol. Glycerol-3-phosphate acyltransferase (C16:1) (EC 2.3.1.15), encoded by acpP [ECDH1ME8569_1029] and plsB [ECDH1ME8569_3898].
- Glycerol 3-phosphate + Octadecanoyl-ACP (n-C18:0ACP) → 1-octadecanoyl-sn-glycerol 3-phosphate + Acyl carrier protein in the cytosol. Glycerol-3-phosphate acyltransferase (C18:0) (EC 2.3.1.15), encoded by acpP [ECDH1ME8569_1029] and plsB [ECDH1ME8569_3898].
- Glycerol 3-phosphate + Cis-octadec-11-enoyl-[acyl-carrier protein] (n-C18:1) → 1-octadec-11-enoyl-sn-glycerol 3-phosphate + Acyl carrier protein in the cytosol. Glycerol-3-phosphate acyltransferase (C18:1) (EC 2.3.1.15), encoded by acpP [ECDH1ME8569_1029] and plsB [ECDH1ME8569_3898].
- CDP-1,2-ditetradecanoylglycerol + L-Serine → CMP + H+ + Phosphatidylserine (ditetradecanoyl, n-C14:0) in the cytosol. Phosphatidylserine syntase (n-C14:0), encoded by pssA [ECDH1ME8569_2512].
- H+ + Phosphatidylserine (ditetradecanoyl, n-C14:0) → CO2 + Phosphatidylethanolamine (ditetradecanoyl, n-C14:0) in the cytosol. Phosphatidylserine decarboxylase (n-C14:0), encoded by psd [ECDH1ME8569_4020].
- 2-Acyl-sn-glycero-3-phosphoglycerol (n-C12:0) + Phosphatidylglycerol (didodecanoyl, n-C12:0) → Acyl phosphatidylglycerol (n-C12:0) + Glycerophosphoglycerol in the cytosol. Lysophospholipase L2 (acyltransferase, 2-acyl-glycerophosphoglycerol, n-C12:0), encoded by pldB [ECDH1ME8569_3704].
- CDP-1,2-didodecanoylglycerol + L-Serine → CMP + H+ + Phosphatidylserine (didodecanoyl, n-C12:0) in the cytosol. Phosphatidylserine syntase (n-C12:0) (EC 2.7.8.8), encoded by pssA [ECDH1ME8569_2512].
- H+ + Phosphatidylserine (didodecanoyl, n-C12:0) → CO2 + Phosphatidylethanolamine (didodecanoyl, n-C12:0) in the cytosol. Phosphatidylserine decarboxylase (n-C12:0) (EC 4.1.1.65), encoded by psd [ECDH1ME8569_4020].
- Dodecanoly-phosphate (n-C12:0) + H2O → Dodecanoate (n-C12:0) + 2 H+ + Phosphate in the cytosol. Acylphosphatase (C12:0), encoded by yccX [ECDH1ME8569_0921].
- 2-Acyl-sn-glycero-3-phosphoethanolamine (n-C12:0) + ATP + Dodecanoate (n-C12:0) → AMP + Phosphatidylethanolamine (didodecanoyl, n-C12:0) + Diphosphate in the cytosol. 2-acyl-glycerophospho-ethanolamine acyltransferase (n-C12:0), encoded by aas [ECDH1ME8569_2743].
- 2-Acyl-sn-glycero-3-phosphoglycerol (n-C12:0) + ATP + Dodecanoate (n-C12:0) → AMP + Phosphatidylglycerol (didodecanoyl, n-C12:0) + Diphosphate in the cytosol. 2-acyl-glycerophospho-glycerol acyltransferase (n-C12:0), encoded by aas [ECDH1ME8569_2743].
- H+ + Myristoyl-ACP (n-C14:0ACP) + Phosphate → Acyl carrier protein + Tetradecanoyl-phosphate (n-C14:0) in the cytosol. Acyl-(acyl carrier protein):phosphate acyltransferase (C14:0), encoded by acpP [ECDH1ME8569_1029] and plsX [ECDH1ME8569_1025].
- H2O + Tetradecanoyl-phosphate (n-C14:0) → 2 H+ + Phosphate + Tetradecanoate (n-C14:0) in the cytosol. Acylphosphatase (C14:0), encoded by yccX [ECDH1ME8569_0921].
- 2-Acyl-sn-glycero-3-phosphoethanolamine (n-C14:0) + ATP + Tetradecanoate (n-C14:0) → AMP + Phosphatidylethanolamine (ditetradecanoyl, n-C14:0) + Diphosphate in the cytosol. 2-acyl-glycerophospho-ethanolamine acyltransferase (n-C14:0), encoded by aas [ECDH1ME8569_2743].
- 2-Acyl-sn-glycero-3-phosphoglycerol (n-C14:0) + ATP + Tetradecanoate (n-C14:0) → AMP + Phosphatidylglycerol (ditetradecanoyl, n-C14:0) + Diphosphate in the cytosol. 2-acyl-glycerophospho-glycerol acyltransferase (n-C14:0), encoded by aas [ECDH1ME8569_2743].
- H+ + Phosphate + Cis-tetradec-7-enoyl-[acyl-carrier protein] (n-C14:1) → Acyl carrier protein + Tetradecanoyl-phosphate (n-C14:1) in the cytosol. Acyl-(acyl carrier protein):phosphate acyltransferase (C14:1), encoded by acpP [ECDH1ME8569_1029] and plsX [ECDH1ME8569_1025].
- H2O + Tetradecanoyl-phosphate (n-C14:1) → 2 H+ + Phosphate + Tetradecenoate (n-C14:1) in the cytosol. Acylphosphatase (C14:1), encoded by yccX [ECDH1ME8569_0921].
- 2-Acyl-sn-glycero-3-phosphoethanolamine (n-C14:1) + ATP + Tetradecenoate (n-C14:1) → AMP + Phosphatidylethanolamine (ditetradec-7-enoyl, n-C14:1) + Diphosphate in the cytosol. 2-acyl-glycerophospho-ethanolamine acyltransferase (n-C14:1), encoded by aas [ECDH1ME8569_2743].
- 2-Acyl-sn-glycero-3-phosphoglycerol (n-C14:1) + ATP + Tetradecenoate (n-C14:1) → AMP + Phosphatidylglycerol (ditetradec-7-enoyl, n-C14:1) + Diphosphate in the cytosol. 2-acyl-glycerophospho-glycerol acyltransferase (n-C14:1), encoded by aas [ECDH1ME8569_2743].
- H+ + Palmitoyl-ACP (n-C16:0ACP) + Phosphate → Acyl carrier protein + Hexadecanoyl-phosphate (n-C16:0) in the cytosol. Acyl-(acyl carrier protein):phosphate acyltransferase (C16:0), encoded by acpP [ECDH1ME8569_1029] and plsX [ECDH1ME8569_1025].
- H2O + Hexadecanoyl-phosphate (n-C16:0) → 2 H+ + Hexadecanoate (n-C16:0) + Phosphate in the cytosol. Acylphosphatase (C16:0), encoded by yccX [ECDH1ME8569_0921].
- 2-Acyl-sn-glycero-3-phosphoethanolamine (n-C16:0) + ATP + Hexadecanoate (n-C16:0) → AMP + Phosphatidylethanolamine (dihexadecanoyl, n-C16:0) + Diphosphate in the cytosol. 2-acyl-glycerophospho-ethanolamine acyltransferase (n-C16:0) (EC 2.3.1.40), encoded by aas [ECDH1ME8569_2743].
- 2-Acyl-sn-glycero-3-phosphoglycerol (n-C16:0) + ATP + Hexadecanoate (n-C16:0) → AMP + Phosphatidylglycerol (dihexadecanoyl, n-C16:0) + Diphosphate in the cytosol. 2-acyl-glycerophospho-glycerol acyltransferase (n-C16:0), encoded by aas [ECDH1ME8569_2743].
- H+ + Cis-hexadec-9-enoyl-[acyl-carrier protein] (n-C16:1) + Phosphate → Acyl carrier protein + Hexadecanoyl-phosphate (n-C16:1) in the cytosol. Acyl-(acyl carrier protein):phosphate acyltransferase (C16:1), encoded by acpP [ECDH1ME8569_1029] and plsX [ECDH1ME8569_1025].
- H2O + Hexadecanoyl-phosphate (n-C16:1) → 2 H+ + Hexadecenoate (n-C16:1) + Phosphate in the cytosol. Acylphosphatase (C16:1), encoded by yccX [ECDH1ME8569_0921].
- 2-Acyl-sn-glycero-3-phosphoethanolamine (n-C16:1) + ATP + Hexadecenoate (n-C16:1) → AMP + Phosphatidylethanolamine (dihexadec-9enoyl, n-C16:1) + Diphosphate in the cytosol. 2-acyl-glycerophospho-ethanolamine acyltransferase (n-C16:1), encoded by aas [ECDH1ME8569_2743].
- 2-Acyl-sn-glycero-3-phosphoglycerol (n-C16:1) + ATP + Hexadecenoate (n-C16:1) → AMP + Phosphatidylglycerol (dihexadec-9-enoyl, n-C16:1) + Diphosphate in the cytosol. 2-acyl-glycerophospho-glycerol acyltransferase (n-C16:1), encoded by aas [ECDH1ME8569_2743].
- H+ + Octadecanoyl-ACP (n-C18:0ACP) + Phosphate → Acyl carrier protein + Octadecanoyl-phosphate (n-C18:0) in the cytosol. Acyl-(acyl carrier protein):phosphate acyltransferase (C18:0), encoded by acpP [ECDH1ME8569_1029] and plsX [ECDH1ME8569_1025].
- H2O + Octadecanoyl-phosphate (n-C18:0) → 2 H+ + Octadecanoate (n-C18:0) + Phosphate in the cytosol. Acylphosphatase (C18:0), encoded by yccX [ECDH1ME8569_0921].
- 2-Acyl-sn-glycero-3-phosphoethanolamine (n-C18:0) + ATP + Octadecanoate (n-C18:0) → AMP + Phosphatidylethanolamine (dioctadecanoyl, n-C18:0) + Diphosphate in the cytosol. 2-acyl-glycerophospho-ethanolamine acyltransferase (n-C18:0) (EC 2.3.1.40), encoded by aas [ECDH1ME8569_2743].
- 2-Acyl-sn-glycero-3-phosphoglycerol (n-C18:0) + ATP + Octadecanoate (n-C18:0) → AMP + Phosphatidylglycerol (dioctadecanoyl, n-C18:0) + Diphosphate in the cytosol. 2-acyl-glycerophospho-glycerol acyltransferase (n-C18:0), encoded by aas [ECDH1ME8569_2743].
- H+ + Cis-octadec-11-enoyl-[acyl-carrier protein] (n-C18:1) + Phosphate → Acyl carrier protein + Octadecanoyl-phosphate (n-C18:1) in the cytosol. Acyl-(acyl carrier protein):phosphate acyltransferase (C18:1), encoded by acpP [ECDH1ME8569_1029] and plsX [ECDH1ME8569_1025].
- H2O + Octadecanoyl-phosphate (n-C18:1) → 2 H+ + Octadecenoate (n-C18:1) + Phosphate in the cytosol. Acylphosphatase (C18:1), encoded by yccX [ECDH1ME8569_0921].
- 2-Acyl-sn-glycero-3-phosphoethanolamine (n-C18:1) + ATP + Octadecenoate (n-C18:1) → AMP + Phosphatidylethanolamine (dioctadec-11-enoyl, n-C18:1) + Diphosphate in the cytosol. 2-acyl-glycerophospho-ethanolamine acyltransferase (n-C18:1), encoded by aas [ECDH1ME8569_2743].